Gautam2020-Metabolic network of Thermotoga sp. Strain RQ7 (BioModels BIOMD0000001092): Tropane, piperidine and pyridine alkaloid biosynthesis
Organism: Thermotoga sp. RQ7
2 reactions and 4 genes.
The model assigns no subsystems; reactions are grouped by the KEGG pathway of their KEGG reaction, so a group may be only a fragment of its pathway.

- 2_Oxoglutarate + L-Phenylalanine <-> L-Glutamate + Phenylpyruvate in the cytosol. Phenylalanine transaminase (EC 2.6.1.57, 2.6.1.5, 2.6.1.9, 2.6.1.1), encoded by TRQ7_RS08970 or TRQ7_RS05770 or TRQ7_RS07945 or TRQ7_RS08530.
- H + L-Lysine -> 1,5-Diaminopentane + CO2 in the cytosol. Lysine decarboxylase (EC 4.1.1.18), no gene assigned.